pathway: Aminoacyl-tRNA biosynthesis

ModelSEED model template for human. Each reaction is followed by the functional roles that bring it into a model.

ATP + L-Tyrosine + tRNA(Tyr) <=> PPi + AMP + H+ + L-Tyrosyl-tRNA(Tyr) (rxn06280; conditional)
ATP + L-Alanine + tRNA(Ala) <=> PPi + AMP + H+ + L-Alanyl-tRNA (rxn06300; conditional)
  requires: alanine---tRNA ligase (EC 6.1.1.7)
ATP + L-Arginine + tRNA(Arg) <=> PPi + AMP + H+ + L-Arginyl-tRNA (rxn06432; conditional)
ATP + L-Asparagine + tRNA(Asn) <=> PPi + AMP + H+ + Asn-tRNA(Asn) (rxn06434; conditional)
ATP + L-Cysteine + tRNA(Cys) <=> PPi + AMP + H+ + L-Cysteinyl-tRNA(Cys) (rxn06435; conditional)
ATP + L-Glutamine + tRNA(Gln) <=> PPi + AMP + H+ + Gln-tRNA(Gln) (rxn06437; conditional)
ATP + Glycine + tRNA(Gly) <=> PPi + AMP + H+ + Glycyl-tRNA(Gly) (rxn06438; conditional)
ATP + L-Histidine + tRNA(His) <=> PPi + AMP + H+ + L-Histidyl-tRNA(His) (rxn06439; conditional)
ATP + L-Isoleucine + tRNA(Ile) <=> PPi + AMP + H+ + L-Isoleucyl-tRNA(Ile) (rxn06440; conditional)
ATP + L-Leucine + tRNA(Leu) <=> PPi + AMP + H+ + L-Leucyl-tRNA (rxn06441; conditional)
  requires: leucine---tRNA ligase (EC 6.1.1.4)
ATP + L-Methionine + tRNA(Met) <=> PPi + AMP + H+ + L-Methionyl-tRNA (rxn06443; conditional)
ATP + L-Phenylalanine + tRNA(Phe) <=> PPi + AMP + H+ + L-Phenylalanyl-tRNA(Phe) (rxn06444; conditional)
ATP + L-Proline + tRNA(Pro) <=> PPi + AMP + 2 H+ + L-Prolyl-tRNA(Pro) (rxn06445; conditional)
ATP + L-Serine + tRNA(Ser) <=> PPi + AMP + 2 H+ + L-Seryl-tRNA(Ser) (rxn06446; conditional)
ATP + L-Threonine + tRNA(Thr) <=> PPi + AMP + 2 H+ + L-Threonyl-tRNA(Thr) (rxn06447; conditional)
ATP + L-Tryptophan + tRNA(Trp) <=> PPi + AMP + H+ + L-Tryptophanyl-tRNA(Trp) (rxn06448; conditional)
ATP + L-Valine + tRNA(Val) <=> PPi + AMP + H+ + L-Valyl-tRNA(Val) (rxn06449; conditional)
ATP + L-Aspartate + tRNA(Asp) <=> PPi + AMP + H+ + L-Aspartyl-tRNA(Asp) (rxn06936; conditional)